MGARP: innate immunity interactions
Curated in InnateDB. Organism: Homo sapiens.

MGARP interacts with EGR1 (physical association; MGARP dna). chromatin immunoprecipitation assay, prostate cancer cell line, PMID 19032775